Curated chemical-gene interactions, Comparative Toxicogenomics Database
Organism: organism not stated

Effects on cell and tissue processes:
- 2-(2-(5-bromo-1H-indol-3-yl)ethyl)-3-(1-methylethoxyphenyl)-4-(3H)-quinazolinone inhibits the reaction [the compound results in decreased social behavior] (PMID 29169961)
- 3-(2-hydroxy-4-(1,1-dimethylheptyl)phenyl)-4-(3-hydroxypropyl)cyclohexanol inhibits the reaction [the compound results in decreased social behavior] (PMID 29169961)
- AM 251 promotes the reaction [the compound results in decreased social behavior] (PMID 29169961)
- the compound results in decreased social behavior (PMID 29169961)

Compound: OMDM-2 cpd (MeSH C474343)
